Increased 11β-Hydroxysteroid dehydrogenase type 1 activity leading to MASLD progression via lipogenesis-associated oxidative stress
Adverse outcome pathway 628, AOP-Wiki. Short name: Increased 11β-HSD1 leading to MASLD via DNL-associated oxidative stress
OECD status: Under Development

Abstract:
This adverse outcome pathway (AOP) describes a mechanistic sequence linking altered glucocorticoid receptor (GR) signaling to the progression of metabolic dysfunction–associated steatotic liver disease (MASLD) through impaired hepatic very-low-density lipoprotein (VLDL) export and subsequent endoplasmic reticulum (ER) stress. Disruption of GR signaling reduces VLDL assembly and secretion, leading to intrahepatic lipid retention and hepatocellular lipotoxicity. Accumulation of lipids within the ER overwhelms protein and lipid handling capacity, inducing ER stress and maladaptive unfolded protein response signaling. Sustained ER stress promotes hepatocyte injury, inflammatory activation, and profibrotic signaling, including TGF-β–mediated hepatic stellate cell activation. These processes drive disease progression from steatosis to steatohepatitis (MASH), fibrosis, and ultimately cirrhosis. This AOP provides a biologically plausible and regulatory-relevant framework for identifying endocrine-disrupting chemicals (EDCs) that promote MASLD progression through GR-mediated disruption of hepatic lipid export and ER homeostasis.

Events in order:
1. Molecular initiating event: Increase, 11β-Hydroxysteroid dehydrogenase type 1 activity [molecular level]
2. Key event: Increase, Hepatic intracellular active glucocorticoids [cellular level]
3. Key event: Increase, Glucocorticoid receptor activation [molecular level]
4. Key event: Increase, De novo lipogenesis [cellular level]
5. Key event: Increase, Hepatocellular lipotoxicity [cellular level]
6. Key event: Increase, Oxidative Stress [molecular level]
7. Key event: Increase, Cell injury/death [cellular level]
8. Key event: Increase, Kupffer cell activation [cellular level]
9. Key event: Increase, Transforming growth factor-beta signaling [molecular level]
10. Key event: Increase, Hepatic stellate cell activation [cellular level]
11. Key event: Increase, Collagen accumulation [tissue level]
12. Key event: Increase, Regenerative nodule formation [tissue level]
13. Adverse outcome: Increase, Liver steatosis [organ level]
14. Adverse outcome: Increase, Steatohepatitis [organ level]
15. Adverse outcome: Increase, Liver fibrosis [organ level]
16. Adverse outcome: Increase, Cirrhosis [organ level]

Causal links:
- Increase, 11β-Hydroxysteroid dehydrogenase type 1 activity leads to Increase, Hepatic intracellular active glucocorticoids (adjacent)
- Increase, Hepatic intracellular active glucocorticoids leads to Increase, Glucocorticoid receptor activation (adjacent)
- Increase, Glucocorticoid receptor activation leads to Increase, De novo lipogenesis (adjacent)
- Increase, De novo lipogenesis leads to Increase, Liver steatosis (adjacent)
- Increase, Liver steatosis leads to Increase, Hepatocellular lipotoxicity (adjacent)
- Increase, Hepatocellular lipotoxicity leads to Increase, Oxidative Stress (adjacent)
- Increase, Oxidative Stress leads to Increase, Cell injury/death (adjacent)
- Increase, Cell injury/death leads to Increase, Kupffer cell activation (adjacent)
- Increase, Kupffer cell activation leads to Increase, Steatohepatitis (adjacent)
- Increase, Steatohepatitis leads to Increase, Transforming growth factor-beta signaling (adjacent)
- Increase, Transforming growth factor-beta signaling leads to Increase, Hepatic stellate cell activation (adjacent)
- Increase, Hepatic stellate cell activation leads to Increase, Collagen accumulation (adjacent)
- Increase, Collagen accumulation leads to Increase, Liver fibrosis (adjacent)
- Increase, Liver fibrosis leads to Increase, Regenerative nodule formation (adjacent)
- Increase, Regenerative nodule formation leads to Increase, Cirrhosis (adjacent)

Taxa (evidence): human, mouse, rat

Background:
Efficient export of triglycerides via VLDL is essential for maintaining hepatocellular lipid balance and preventing intracellular lipid overload. Impairment of VLDL assembly or secretion results in lipid accumulation within hepatocytes, particularly within the endoplasmic reticulum, where lipoprotein assembly occurs. This accumulation can directly disrupt ER membrane integrity and protein folding capacity, leading to ER stress.
Glucocorticoid receptor (GR) signaling regulates multiple aspects of hepatic lipid metabolism, including lipoprotein assembly, apolipoprotein expression, and triglyceride trafficking. Altered GR signaling—whether through dysregulation or chemical interference—can suppress VLDL export independently of changes in lipid influx or insulin sensitivity. This AOP was developed to capture ER stress as a direct consequence of impaired lipid export, providing a mechanistically distinct pathway linking GR disruption to MASLD progression.

Development strategy:
This AOP was developed using an expert-driven conceptual framework supported by targeted literature evaluation across endocrinology, hepatic lipid metabolism, ER stress biology, and chronic liver disease. Initial scoping identified reduced VLDL export as a key mechanistic driver of ER stress and downstream liver injury.
Focused literature searches were conducted to identify evidence supporting:
-
GR regulation of VLDL assembly and secretion
-
Effects of impaired VLDL export on hepatic lipid retention
-
Induction of ER stress by intracellular lipid accumulation
-
ER stress–mediated hepatocyte injury and inflammatory signaling
-
Fibrogenic pathways involving TGF-β signaling and hepatic stellate cell activation
Evidence from human clinical studies, animal models, and mechanistic in vitro systems was prioritized, with emphasis on chronic perturbations relevant to endocrine disruption.

Regulatory relevance (Increase, Liver steatosis):
Steatosis is a regulatory endpoint and has been used as an endpoint in many US EPA assessments, including IRIS assessments.

Regulatory relevance (Increase, Steatohepatitis):
Steatohepatitis represents a clinically recognized and pathologically defined stage of metabolic dysfunction–associated steatotic liver disease (MASLD), characterized by hepatic steatosis accompanied by hepatocellular injury and inflammation. It is a critical transition point between reversible metabolic steatosis and progressive, potentially irreversible liver pathology, including fibrosis, cirrhosis, and hepatocellular carcinoma. As such, an increase in steatohepatitis severity constitutes a biologically meaningful and adverse health outcome.
Human Health Relevance
Steatohepatitis (formerly NASH; now MASH under MASLD nomenclature) is associated with:
-
Increased risk of liver fibrosis progression
-
Elevated liver-related morbidity and mortality
-
Increased risk of hepatocellular carcinoma
-
Higher overall cardiometabolic mortality
Histologically confirmed steatohepatitis is a strong predictor of disease progression compared to simple steatosis. Therefore, regulatory concern is substantially higher once inflammatory and hepatocellular injury components are present.
Scientific Basis for Domain of Applicability
Taxonomic Applicability
The adverse outcome is highly relevant to mammals, particularly humans, due to conserved hepatic architecture, lipid metabolism, inflammatory signaling, and fibrogenic pathways. Rodent models (e.g., high-fat diet, Western diet, glucocorticoid exposure models) reliably reproduce key histopathological features of steatohepatitis, including:
-
Steatosis with hepatocyte ballooning
-
Lobular inflammation
-
Early perisinusoidal fibrosis
This cross-species concordance supports high biological plausibility within Mammalia.
Life Stage Applicability
The adverse outcome is most relevant in adolescent and adult life stages, where metabolic systems are fully developed and chronic exposure conditions can lead to progressive disease. While pediatric MASLD exists, the majority of mechanistic and regulatory evidence derives from adult populations and adult rodent models.
Sex Applicability
Steatohepatitis occurs in both males and females. Sex differences in susceptibility and progression rate have been reported, likely reflecting hormonal influences on lipid metabolism and inflammation. However, the pathological entity and its progression mechanisms are conserved across sexes.
Weight of Evidence for Adversity
The weight of evidence supporting steatohepatitis as an adverse outcome is strong based on:
-
Clinical Evidence
-
Histologically confirmed steatohepatitis predicts fibrosis progression and mortality.
-
Longitudinal human studies demonstrate increased liver-related outcomes compared to simple steatosis.
-
Pathophysiological Evidence
-
Hepatocyte ballooning reflects cellular injury and cytoskeletal disruption.
-
Inflammatory infiltration drives sustained tissue damage and fibrogenesis.
-
Cytokine and TGF-β signaling link inflammation directly to fibrosis progression.
-
Consistency Across Models
-
Reproducible induction in multiple rodent models.
-
Mechanistic concordance between experimental systems and human disease.
-
Irreversibility Consideration
-
While early steatohepatitis may be partially reversible, sustained inflammation significantly increases the probability of irreversible fibrosis.
Regulatory Relevance
An increase in steatohepatitis severity represents:
-
A clear adverse effect at the organ level
-
A progression beyond adaptive metabolic perturbation
-
A disease-defining pathological state recognized in clinical practice
From a regulatory perspective, this adverse outcome is relevant for:
-
Hazard identification
-
Chronic toxicity assessment
-
Endocrine and metabolic disruptor evaluation
-
Integration into adverse outcome pathways supporting chemical prioritization
Because steatohepatitis is a well-defined diagnostic and pathological entity with established clinical consequences, it provides a robust anchor for AOP-based risk assessment frameworks.

Regulatory relevance (Increase, Liver fibrosis):
From the OECD - GUIDANCE DOCUMENT ON DEVELOPING AND ASSESSING ADVERSE OUTCOME PATHWAYS - Series on Testing and Assessment 18: "...an adverse effect that is of regulatory interest (e.g. repeated dose liver fibrosis)"

Regulatory relevance (Increase, Cirrhosis):
An increase in cirrhosis represents:
-
A severe, adverse organ-level outcome
-
Largely irreversible structural liver damage
-
A major determinant of liver-related morbidity and mortality
From a regulatory perspective, cirrhosis constitutes a high-concern adverse outcome suitable for:
-
Chronic toxicity hazard identification
-
Chemical prioritization
-
Risk assessment frameworks
Because cirrhosis reflects irreversible architectural and functional liver impairment, it anchors the most severe end of MASLD progression within the AOP network.

Overall assessment:
This AOP is biologically plausible and supported by moderate to strong empirical evidence linking impaired hepatic lipid export to ER stress and progressive liver injury. The sequence of key events reflects conserved cellular stress responses and fibrogenic mechanisms observed across mammalian species.
The AOP is particularly well suited for hazard identification and prioritization of chemicals that disrupt GR-regulated lipid handling without necessarily inducing insulin resistance or increased lipid influx. It complements other GR-mediated MASLD AOPs by highlighting ER stress as a downstream consequence of defective VLDL export.

Domain of applicability:
-
Taxa: Mammals (humans and laboratory rodents)
-
Life stage: Primarily adolescents and adults
-
Sex: Applicable to both sexes; sex-dependent differences may occur due to hormonal modulation of lipid metabolism
-
Biological context: Chronic endocrine perturbation, impaired lipoprotein metabolism, metabolic stress
This AOP is not intended to describe acute hepatotoxicity and is most applicable to chronic exposure scenarios.

Essentiality of the key events:
Evidence supporting the essentiality of the key events includes:
-
Altered GR signaling: Experimental modulation of GR activity affects hepatic lipid handling and VLDL secretion.
-
Reduced VLDL export: Genetic or pharmacological impairment of VLDL assembly leads to hepatic lipid accumulation and ER stress.
-
ER stress: Attenuation of ER stress responses reduces hepatocyte injury and inflammatory signaling in MASLD models.
-
Inflammatory and fibrogenic activation: Inhibition of Kupffer cell activation, hepatic stellate cell activation, or TGF-β signaling mitigates fibrosis progression.
Together, these findings support the causal role of each KE in driving downstream MASLD outcomes.

Weight of evidence:
Across the KERs in this AOP:
-
Biological plausibility is strong, based on established roles of VLDL export in hepatocyte lipid and ER homeostasis.
-
Empirical support is moderate to strong, with consistent evidence across in vivo and in vitro systems.
-
Quantitative understanding is limited, particularly regarding thresholds for ER stress induction following impaired lipid export.
Overall, the weight of evidence supports confidence in the pathway for regulatory-relevant applications.

Known modulating factors:
Modulating Factor (MF) | Influence or Outcome | KER(s) involved
Dietary lipid load | Exacerbates lipid accumulation when VLDL export is impaired | VLDL export ↓ → ER stress
Apolipoprotein availability | Modulates efficiency of VLDL assembly | GR signaling → VLDL export
ER chaperone capacity | Influences resilience to lipid-induced ER stress | ER stress → cell injury
Inflammatory milieu | Amplifies hepatocyte injury and fibrogenesis | Cell injury → fibrosis

Quantitative considerations:
Quantitative data exist for relationships between impaired VLDL export, hepatic lipid accumulation, and ER stress marker induction. However, quantitative integration across downstream inflammatory and fibrotic events remains limited. Accordingly, this AOP is best applied qualitatively or semi-quantitatively.

Potential applications:
This AOP may support:
-
Identification of GR-modulating chemicals that impair hepatic lipid export
-
Integration of ER stress endpoints into MASLD-relevant testing strategies
-
Complementary assessment of ER-centric mechanisms alongside mitochondrial stress pathways
-
Construction of AOP networks capturing convergent routes to MASLD progression